aflatoxin B1-DNA adduct
Mus musculus, Comparative Toxicogenomics Database, MeSH C072611

Effects on cell and tissue processes:
- [Aflatoxin B1 affects DNA modification] which results in increased abundance of aflatoxin B1-DNA adduct, in Liver (PMID 35063475)
- Curcumin inhibits the reaction [[Aflatoxin B1 affects DNA modification] which results in increased abundance of aflatoxin B1-DNA adduct], in Liver (PMID 35063475)
